Kinase: Cilk1 (ciliogenesis associated kinase 1)
Organism: Mus musculus
Source: PhosphoSitePlus kinase-substrate dataset
Notation: residue and position, then seven residues on each side, with modifiable residues in lower case

Substrates (2):
- Cilk1 (ciliogenesis associated kinase 1): Y159 SRPPytDyVStRWYR in Pkinase (in vivo, human kinase)
- Kif3a (kinesin family member 3A): T674 MKLERPRtSKGKARP (in vivo and in vitro)
